Organism: Penicillium aethiopicum

Member: Non-reducing polyketide synthase gsfA, gene gsfA, UniProt D7PI15, EC 2.3.1.-
  6 malonyl-CoA + acetyl-CoA + 4 H(+) => 2-(2,4-dihydroxy-6-oxidobenzoyl)-5-hydroxy-3-methylbenzenolate + 6 CO2 + 7 CoA + H2O [RHEA:73915] PMID:23978092
  Function: Norlichexanthone synthase; part of the gene cluster that mediates the biosynthesis of griseofulvin, an important antifungal drug that has been in use for a long time for treating dermatophyte infections (PubMed:20534346, PubMed:23978092). The first step of the pathway is the formation of the heptaketide backbone by gsfA which is initiated by priming with acetyl-CoA, followed by sequential condensations of 6 malonyl-CoA units (PubMed:20534346, PubMed:23978092). The resulting benzophenone can undergo a spontaneous dehydration to form norlichexanthone (PubMed:23978092). However, the true precursor for the griseofulvin biosynthesis is not norlichexanthone, but the heptaketide benzophenone that is O-methylated at 3-OH by gsfB to produce griseophenone D which is further methylated at 9-OH by gsfC to yield griseophenone C (PubMed:23978092). Griseophenone C is then substrate of halogenase gsfI which is responsible for the regio-specific chlorination at the C13 position to form griseophenone B (PubMed:23978092). The cytochrome P450 gsfF catalyzes the coupling of orcinol and phloroglucinol rings in griseophenone B to form desmethyl-dehydrogriseofulvin A which is further methylated at 5-OH by gsfD to yield dehydrogriseofulvin (PubMed:23978092). Finally, gsfE performs stereospecific reduction of enone 18 of dehydrogriseofulvin to afford the final product griseofulvin (PubMed:23978092).
  Evidence for the pathway: experimental (PMID:20534346, PMID:23978092)
Member: O-methyltransferase gsfB, gene gsfB, UniProt D7PI16, EC 2.1.1.-
  2-(2,4-dihydroxy-6-oxidobenzoyl)-5-hydroxy-3-methylbenzenolate + S-adenosyl-L-methionine => griseophenone D + S-adenosyl-L-homocysteine + H(+) [RHEA:73923] PMID:23978092
  Function: O-methyltransferase; part of the gene cluster that mediates the biosynthesis of griseofulvin, an important antifungal drug that has been in use for a long time for treating dermatophyte infections (PubMed:20534346, PubMed:23978092). The first step of the pathway is the formation of the heptaketide backbone by gsfA which is initiated by priming with acetyl-CoA, followed by sequential condensations of 6 malonyl-CoA units (PubMed:20534346, PubMed:23978092). The resulting benzophenone can undergo a spontaneous dehydration to form norlichexanthone (PubMed:23978092). However, the true precursor for the griseofulvin biosynthesis is not norlichexanthone, but the heptaketide benzophenone that is O-methylated at 3-OH by gsfB to produce griseophenone D which is further methylated at 9-OH by gsfC to yield griseophenone C (PubMed:23978092). Griseophenone C is then substrate of halogenase gsfI which is responsible for the regio-specific chlorination at the C13 position to form griseophenone B (PubMed:23978092). The cytochrome P450 gsfF catalyzes the coupling of orcinol and phloroglucinol rings in griseophenone B to form desmethyl-dehydrogriseofulvin A which is further methylated at 5-OH by gsfD to yield dehydrogriseofulvin (PubMed:23978092). Finally, gsfE performs stereospecific reduction of enone 18 of dehydrogriseofulvin to afford the final product griseofulvin (PubMed:23978092).
  Evidence for the pathway: experimental (PMID:20534346, PMID:23978092)
Member: O-methyltransferase gsfC, gene gsfC, UniProt D7PI17, EC 2.1.1.-
  griseophenone D + S-adenosyl-L-methionine => griseophenone C + S-adenosyl-L-homocysteine [RHEA:73927] PMID:23978092
  Evidence for the pathway: experimental (PMID:20534346, PMID:23978092)
Member: O-methyltransferase gsfD, gene gsfD, UniProt D7PI18, EC 2.1.1.-
  desmethyl-dehydrogriseofulvin + S-adenosyl-L-methionine => dehydrogriseofulvin + S-adenosyl-L-homocysteine + H(+) [RHEA:73939] PMID:23978092
  Evidence for the pathway: experimental (PMID:20534346, PMID:23978092)
Member: Short chain dehydrogenase gsfE, gene gsfE, UniProt D7PI19, EC 1.-.-.-
  dehydrogriseofulvin + NADPH + H(+) => griseofulvin + NADP(+) [RHEA:73943] PMID:23978092
  Evidence for the pathway: experimental (PMID:20534346, PMID:23978092)
Member: Cytochrome P450 monooxygenase gsfF, gene gsfF, UniProt D7PI20, EC 1.-.-.-
  griseophenone B + reduced [NADPH--hemoprotein reductase] + O2 + H(+) => desmethyl-dehydrogriseofulvin + oxidized [NADPH--hemoprotein reductase] + 2 H2O [RHEA:73935] PMID:23978092
  Cofactors: heme
  Function: Cytochrome P450 monooxygenase; part of the gene cluster that mediates the biosynthesis of griseofulvin, an important antifungal drug that has been in use for a long time for treating dermatophyte infections (PubMed:20534346, PubMed:23978092). The first step of the pathway is the formation of the heptaketide backbone by gsfA which is initiated by priming with acetyl-CoA, followed by sequential condensations of 6 malonyl-CoA units (PubMed:20534346, PubMed:23978092). The resulting benzophenone can undergo a spontaneous dehydration to form norlichexanthone (PubMed:23978092). However, the true precursor for the griseofulvin biosynthesis is not norlichexanthone, but the heptaketide benzophenone that is O-methylated at 3-OH by gsfB to produce griseophenone D which is further methylated at 9-OH by gsfC to yield griseophenone C (PubMed:23978092). Griseophenone C is then substrate of halogenase gsfI which is responsible for the regio-specific chlorination at the C13 position to form griseophenone B (PubMed:23978092). The cytochrome P450 gsfF catalyzes the coupling of orcinol and phloroglucinol rings in griseophenone B to form desmethyl-dehydrogriseofulvin A which is further methylated at 5-OH by gsfD to yield dehydrogriseofulvin (PubMed:23978092). Finally, gsfE performs stereospecific reduction of enone 18 of dehydrogriseofulvin to afford the final product griseofulvin (PubMed:23978092).
  Evidence for the pathway: experimental (PMID:20534346, PMID:23978092)
Member: Flavin-dependent halogenase gsfI, gene gsfI, UniProt D7PI14, EC 1.14.14.-
  griseophenone C + FADH2 + chloride + O2 => griseophenone B + FAD + 2 H2O + H(+) [RHEA:73931] PMID:23978092
  Function: Flavin-dependent halogenase; part of the gene cluster that mediates the biosynthesis of griseofulvin, an important antifungal drug that has been in use for a long time for treating dermatophyte infections (PubMed:20534346, PubMed:23978092). The first step of the pathway is the formation of the heptaketide backbone by gsfA which is initiated by priming with acetyl-CoA, followed by sequential condensations of 6 malonyl-CoA units (PubMed:20534346, PubMed:23978092). The resulting benzophenone can undergo a spontaneous dehydration to form norlichexanthone (PubMed:23978092). However, the true precursor for the griseofulvin biosynthesis is not norlichexanthone, but the heptaketide benzophenone that is O-methylated at 3-OH by gsfB to produce griseophenone D which is further methylated at 9-OH by gsfC to yield griseophenone C (PubMed:23978092). Griseophenone C is then substrate of halogenase gsfI which is responsible for the regio-specific chlorination at the C13 position to form griseophenone B (PubMed:23978092). The cytochrome P450 gsfF catalyzes the coupling of orcinol and phloroglucinol rings in griseophenone B to form desmethyl-dehydrogriseofulvin A which is further methylated at 5-OH by gsfD to yield dehydrogriseofulvin (PubMed:23978092). Finally, gsfE performs stereospecific reduction of enone 18 of dehydrogriseofulvin to afford the final product griseofulvin (PubMed:23978092).
  Evidence for the pathway: experimental (PMID:20534346, PMID:23978092)
Member: Short chain dehydrogenase gsfK, gene gsfK, UniProt D7PI11, EC 1.-.-.-
  Function: Short chain dehydrogenase; part of the gene cluster that mediates the biosynthesis of griseofulvin, an important antifungal drug that has been in use for a long time for treating dermatophyte infections (PubMed:20534346, PubMed:23978092). The first step of the pathway is the formation of the heptaketide backbone by gsfA which is initiated by priming with acetyl-CoA, followed by sequential condensations of 6 malonyl-CoA units (PubMed:20534346, PubMed:23978092). The resulting benzophenone can undergo a spontaneous dehydration to form norlichexanthone (PubMed:23978092). However, the true precursor for the griseofulvin biosynthesis is not norlichexanthone, but the heptaketide benzophenone that is O-methylated at 3-OH by gsfB to produce griseophenone D which is further methylated at 9-OH by gsfC to yield griseophenone C (PubMed:23978092). Griseophenone C is then substrate of halogenase gsfI which is responsible for the regio-specific chlorination at the C13 position to form griseophenone B (PubMed:23978092). The cytochrome P450 gsfF catalyzes the coupling of orcinol and phloroglucinol rings in griseophenone B to form desmethyl-dehydrogriseofulvin A which is further methylated at 5-OH by gsfD to yield dehydrogriseofulvin (PubMed:23978092). Finally, gsfE performs stereospecific reduction of enone 18 of dehydrogriseofulvin to afford the final product griseofulvin (PubMed:23978092). The exact role of gsfK within the pathway has not been identified yet (PubMed:23978092).
  Evidence for the pathway: experimental (PMID:20534346, PMID:23978092)
Member: Non-reducing polyketide synthase vrtA, gene vrtA, UniProt D7PHZ2, EC 2.3.1.-
  Function: Non-reducing polyketide synthase; part of the gene cluster that mediates the biosynthesis of viridicatumtoxin, a tetracycline-like fungal meroterpenoid with a unique, fused spirobicyclic ring system (PubMed:20534346). The first step of the pathway is the production of the malonamoyl-CoA starter unit for the polyketide synthase vrtA (PubMed:20534346). The aldolase vrtJ may be involved in the synthesis of the malonamate substrate for malonamoyl-CoA synthetase vrtB (PubMed:20534346). The polyketide synthase vrtA then may utilize the malonamoyl-CoA starter unit, followed by sequential condensation of eight malonyl-CoA units to form the polyketide backbone (PubMed:20534346). The cyclization of the last ring could be mediated by the lactamase-like protein vrtG (PubMed:20534346). The proposed post-PKS tailoring steps are a hydroxylation at C5 catalyzed the cytochrome P450 monooxygenase vrtE, a hydroxylation at C12a catalyzed by VrtH and/or VrtI, and an O-methylation by the O-methyltransferase vrtF (PubMed:20534346, PubMed:24161266). VrtC is then proposed to catalyze the transfer of a geranyl group synthesized by vrtD to the aromatic C ring of the tetracyclic polyketide intermediate of viridicatumtoxin to yield previridicatumtoxin (PubMed:20534346). Finally, the cytochrome P450 monooxygenase vrtK catalyzes the spirocyclization of the geranyl moiety of previridicatumtoxin to afford viridicatumtoxin (PubMed:24161266).
  Evidence for the pathway: experimental (PMID:20534346)
Member: Malonamoyl-CoA synthetase vrtB, gene vrtB, UniProt D7PHZ3, EC 6.2.1.-
  Function: Malonamoyl-CoA synthetase; part of the gene cluster that mediates the biosynthesis of viridicatumtoxin, a tetracycline-like fungal meroterpenoid with a unique, fused spirobicyclic ring system (PubMed:20534346). The first step of the pathway is the production of the malonamoyl-CoA starter unit for the polyketide synthase vrtA (PubMed:20534346). The aldolase vrtJ may be involved in the synthesis of the malonamate substrate for malonamoyl-CoA synthetase vrtB (PubMed:20534346). The polyketide synthase vrtA then may utilize the malonamoyl-CoA starter unit, followed by sequential condensation of eight malonyl-CoA units to form the polyketide backbone (PubMed:20534346). The cyclization of the last ring could be mediated by the lactamase-like protein vrtG (PubMed:20534346). The proposed post-PKS tailoring steps are a hydroxylation at C5 catalyzed the cytochrome P450 monooxygenase vrtE, a hydroxylation at C12a catalyzed by VrtH and/or VrtI, and an O-methylation by the O-methyltransferase vrtF (PubMed:20534346, PubMed:24161266). VrtC is then proposed to catalyze the transfer of a geranyl group synthesized by vrtD to the aromatic C ring of the tetracyclic polyketide intermediate of viridicatumtoxin to yield previridicatumtoxin (PubMed:20534346). Finally, the cytochrome P450 monooxygenase vrtK catalyzes the spirocyclization of the geranyl moiety of previridicatumtoxin to afford viridicatumtoxin (PubMed:24161266).
  Evidence for the pathway: experimental (PMID:20534346)
Member: Prenyltransferase vrtC, gene vrtC, UniProt D7PHZ4, EC 2.5.1.-
  Function: Prenyltransferase; part of the gene cluster that mediates the biosynthesis of viridicatumtoxin, a tetracycline-like fungal meroterpenoid with a unique, fused spirobicyclic ring system (PubMed:20534346). The first step of the pathway is the production of the malonamoyl-CoA starter unit for the polyketide synthase vrtA (PubMed:20534346). The aldolase vrtJ may be involved in the synthesis of the malonamate substrate for malonamoyl-CoA synthetase vrtB (PubMed:20534346). The polyketide synthase vrtA then may utilize the malonamoyl-CoA starter unit, followed by sequential condensation of eight malonyl-CoA units to form the polyketide backbone (PubMed:20534346). The cyclization of the last ring could be mediated by the lactamase-like protein vrtG (PubMed:20534346). The proposed post-PKS tailoring steps are a hydroxylation at C5 catalyzed the cytochrome P450 monooxygenase vrtE, a hydroxylation at C12a catalyzed by VrtH and/or VrtI, and an O-methylation by the O-methyltransferase vrtF (PubMed:20534346, PubMed:24161266). VrtC is then proposed to catalyze the transfer of a geranyl group synthesized by vrtD to the aromatic C ring of the tetracyclic polyketide intermediate of viridicatumtoxin to yield previridicatumtoxin (PubMed:20534346). Finally, the cytochrome P450 monooxygenase vrtK catalyzes the spirocyclization of the geranyl moiety of previridicatumtoxin to afford viridicatumtoxin (PubMed:24161266).
  Evidence for the pathway: experimental (PMID:20534346)
Member: Farnesyl pyrophosphate synthase vrtD, gene vrtD, UniProt D7PHZ5, EC 2.5.1.10, 2.5.1.1
  isopentenyl diphosphate + dimethylallyl diphosphate = (2E)-geranyl diphosphate + diphosphate [RHEA:22408]
  isopentenyl diphosphate + (2E)-geranyl diphosphate = (2E,6E)-farnesyl diphosphate + diphosphate [RHEA:19361]
  Cofactors: Mg(2+)
  Evidence for the pathway: experimental (PMID:20534346)
Member: Cytochrome P450 monooxygenase vrtE, gene vrtE, UniProt D7PHZ6, EC 1.-.-.-
  Cofactors: heme
  Location: Membrane; Single-pass membrane protein
  Function: Cytochrome P450 monooxygenase; part of the gene cluster that mediates the biosynthesis of viridicatumtoxin, a tetracycline-like fungal meroterpenoid with a unique, fused spirobicyclic ring system (PubMed:20534346). The first step of the pathway is the production of the malonamoyl-CoA starter unit for the polyketide synthase vrtA (PubMed:20534346). The aldolase vrtJ may be involved in the synthesis of the malonamate substrate for malonamoyl-CoA synthetase vrtB (PubMed:20534346). The polyketide synthase vrtA then may utilize the malonamoyl-CoA starter unit, followed by sequential condensation of eight malonyl-CoA units to form the polyketide backbone (PubMed:20534346). The cyclization of the last ring could be mediated by the lactamase-like protein vrtG (PubMed:20534346). The proposed post-PKS tailoring steps are a hydroxylation at C5 catalyzed the cytochrome P450 monooxygenase vrtE, a hydroxylation at C12a catalyzed by VrtH and/or VrtI, and an O-methylation by the O-methyltransferase vrtF (PubMed:20534346, PubMed:24161266). VrtC is then proposed to catalyze the transfer of a geranyl group synthesized by vrtD to the aromatic C ring of the tetracyclic polyketide intermediate of viridicatumtoxin to yield previridicatumtoxin (PubMed:20534346). Finally, the cytochrome P450 monooxygenase vrtK catalyzes the spirocyclization of the geranyl moiety of previridicatumtoxin to afford viridicatumtoxin (PubMed:24161266).
  Evidence for the pathway: experimental (PMID:20534346)
Member: N-methyltransferase vrtF, gene vrtF, UniProt D7PHZ7, EC 2.1.1.-
  Function: N-methyltransferase; part of the gene cluster that mediates the biosynthesis of viridicatumtoxin, a tetracycline-like fungal meroterpenoid with a unique, fused spirobicyclic ring system (PubMed:20534346). The first step of the pathway is the production of the malonamoyl-CoA starter unit for the polyketide synthase vrtA (PubMed:20534346). The aldolase vrtJ may be involved in the synthesis of the malonamate substrate for malonamoyl-CoA synthetase vrtB (PubMed:20534346). The polyketide synthase vrtA then may utilize the malonamoyl-CoA starter unit, followed by sequential condensation of eight malonyl-CoA units to form the polyketide backbone (PubMed:20534346). The cyclization of the last ring could be mediated by the lactamase-like protein vrtG (PubMed:20534346). The proposed post-PKS tailoring steps are a hydroxylation at C5 catalyzed the cytochrome P450 monooxygenase vrtE, a hydroxylation at C12a catalyzed by VrtH and/or VrtI, and an O-methylation by the O-methyltransferase vrtF (PubMed:20534346, PubMed:24161266). VrtC is then proposed to catalyze the transfer of a geranyl group synthesized by vrtD to the aromatic C ring of the tetracyclic polyketide intermediate of viridicatumtoxin to yield previridicatumtoxin (PubMed:20534346). Finally, the cytochrome P450 monooxygenase vrtK catalyzes the spirocyclization of the geranyl moiety of previridicatumtoxin to afford viridicatumtoxin (PubMed:24161266).
  Evidence for the pathway: experimental (PMID:20534346)
Member: Lactamase-like protein vrtG, gene vrtG, UniProt D7PHZ8, EC 3.1.-.-
  Cofactors: Zn(2+)
  Function: Lactamase-like protein; part of the gene cluster that mediates the biosynthesis of viridicatumtoxin, a tetracycline-like fungal meroterpenoid with a unique, fused spirobicyclic ring system (PubMed:20534346). The first step of the pathway is the production of the malonamoyl-CoA starter unit for the polyketide synthase vrtA (PubMed:20534346). The aldolase vrtJ may be involved in the synthesis of the malonamate substrate for malonamoyl-CoA synthetase vrtB (PubMed:20534346). The polyketide synthase vrtA then may utilize the malonamoyl-CoA starter unit, followed by sequential condensation of eight malonyl-CoA units to form the polyketide backbone (PubMed:20534346). The cyclization of the last ring could be mediated by the lactamase-like protein vrtG (PubMed:20534346). The proposed post-PKS tailoring steps are a hydroxylation at C5 catalyzed the cytochrome P450 monooxygenase vrtE, a hydroxylation at C12a catalyzed by VrtH and/or VrtI, and an O-methylation by the O-methyltransferase vrtF (PubMed:20534346, PubMed:24161266). VrtC is then proposed to catalyze the transfer of a geranyl group synthesized by vrtD to the aromatic C ring of the tetracyclic polyketide intermediate of viridicatumtoxin to yield previridicatumtoxin (PubMed:20534346). Finally, the cytochrome P450 monooxygenase vrtK catalyzes the spirocyclization of the geranyl moiety of previridicatumtoxin to afford viridicatumtoxin (PubMed:24161266).
  Evidence for the pathway: experimental (PMID:20534346)
Member: FAD-dependent monooxygenase vrtH, gene vrtH, UniProt D7PHZ9, EC 1.-.-.-
  Cofactors: FAD
  Function: FAD-dependent monooxygenase; part of the gene cluster that mediates the biosynthesis of viridicatumtoxin, a tetracycline-like fungal meroterpenoid with a unique, fused spirobicyclic ring system (PubMed:20534346). The first step of the pathway is the production of the malonamoyl-CoA starter unit for the polyketide synthase vrtA (PubMed:20534346). The aldolase vrtJ may be involved in the synthesis of the malonamate substrate for malonamoyl-CoA synthetase vrtB (PubMed:20534346). The polyketide synthase vrtA then may utilize the malonamoyl-CoA starter unit, followed by sequential condensation of eight malonyl-CoA units to form the polyketide backbone (PubMed:20534346). The cyclization of the last ring could be mediated by the lactamase-like protein vrtG (PubMed:20534346). The proposed post-PKS tailoring steps are a hydroxylation at C5 catalyzed the cytochrome P450 monooxygenase vrtE, a hydroxylation at C12a catalyzed by VrtH and/or VrtI, and an O-methylation by the O-methyltransferase vrtF (PubMed:20534346, PubMed:24161266). VrtC is then proposed to catalyze the transfer of a geranyl group synthesized by vrtD to the aromatic C ring of the tetracyclic polyketide intermediate of viridicatumtoxin to yield previridicatumtoxin (PubMed:20534346). Finally, the cytochrome P450 monooxygenase vrtK catalyzes the spirocyclization of the geranyl moiety of previridicatumtoxin to afford viridicatumtoxin (PubMed:24161266).
  Evidence for the pathway: experimental (PMID:20534346)
Member: Oxidoreductase vrtI, gene vrtI, UniProt D7PHZ1, EC 1.14.-.-
  Function: Oxidoreductase; part of the gene cluster that mediates the biosynthesis of viridicatumtoxin, a tetracycline-like fungal meroterpenoid with a unique, fused spirobicyclic ring system (PubMed:20534346). The first step of the pathway is the production of the malonamoyl-CoA starter unit for the polyketide synthase vrtA (PubMed:20534346). The aldolase vrtJ may be involved in the synthesis of the malonamate substrate for malonamoyl-CoA synthetase vrtB (PubMed:20534346). The polyketide synthase vrtA then may utilize the malonamoyl-CoA starter unit, followed by sequential condensation of eight malonyl-CoA units to form the polyketide backbone (PubMed:20534346). The cyclization of the last ring could be mediated by the lactamase-like protein vrtG (PubMed:20534346). The proposed post-PKS tailoring steps are a hydroxylation at C5 catalyzed the cytochrome P450 monooxygenase vrtE, a hydroxylation at C12a catalyzed by VrtH and/or VrtI, and an O-methylation by the O-methyltransferase vrtF (PubMed:20534346, PubMed:24161266). VrtC is then proposed to catalyze the transfer of a geranyl group synthesized by vrtD to the aromatic C ring of the tetracyclic polyketide intermediate of viridicatumtoxin to yield previridicatumtoxin (PubMed:20534346). Finally, the cytochrome P450 monooxygenase vrtK catalyzes the spirocyclization of the geranyl moiety of previridicatumtoxin to afford viridicatumtoxin (PubMed:24161266).
  Evidence for the pathway: experimental (PMID:20534346)
Member: Aldolase vrtJ, gene vrtJ, UniProt D7PHZ0, EC 4.1.2.-
  Cofactors: pyridoxal 5'-phosphate
  Function: Aldolase; part of the gene cluster that mediates the biosynthesis of viridicatumtoxin, a tetracycline-like fungal meroterpenoid with a unique, fused spirobicyclic ring system (PubMed:20534346). The first step of the pathway is the production of the malonamoyl-CoA starter unit for the polyketide synthase vrtA (PubMed:20534346). The aldolase vrtJ may be involved in the synthesis of the malonamate substrate for malonamoyl-CoA synthetase vrtB (PubMed:20534346). The polyketide synthase vrtA then may utilize the malonamoyl-CoA starter unit, followed by sequential condensation of eight malonyl-CoA units to form the polyketide backbone (PubMed:20534346). The cyclization of the last ring could be mediated by the lactamase-like protein vrtG (PubMed:20534346). The proposed post-PKS tailoring steps are a hydroxylation at C5 catalyzed the cytochrome P450 monooxygenase vrtE, a hydroxylation at C12a catalyzed by VrtH and/or VrtI, and an O-methylation by the O-methyltransferase vrtF (PubMed:20534346, PubMed:24161266). VrtC is then proposed to catalyze the transfer of a geranyl group synthesized by vrtD to the aromatic C ring of the tetracyclic polyketide intermediate of viridicatumtoxin to yield previridicatumtoxin (PubMed:20534346). Finally, the cytochrome P450 monooxygenase vrtK catalyzes the spirocyclization of the geranyl moiety of previridicatumtoxin to afford viridicatumtoxin (PubMed:24161266).
  Evidence for the pathway: experimental (PMID:20534346)
Member: Cytochrome P450 monooxygenase vrtK, gene vrtK, UniProt D7PHY9, EC 1.-.-.-
  Cofactors: heme
  Function: Cytochrome P450 monooxygenase; part of the gene cluster that mediates the biosynthesis of viridicatumtoxin, a tetracycline-like fungal meroterpenoid with a unique, fused spirobicyclic ring system (PubMed:20534346). The first step of the pathway is the production of the malonamoyl-CoA starter unit for the polyketide synthase vrtA (PubMed:20534346). The aldolase vrtJ may be involved in the synthesis of the malonamate substrate for malonamoyl-CoA synthetase vrtB (PubMed:20534346). The polyketide synthase vrtA then may utilize the malonamoyl-CoA starter unit, followed by sequential condensation of eight malonyl-CoA units to form the polyketide backbone (PubMed:20534346). The cyclization of the last ring could be mediated by the lactamase-like protein vrtG (PubMed:20534346). The proposed post-PKS tailoring steps are a hydroxylation at C5 catalyzed the cytochrome P450 monooxygenase vrtE, a hydroxylation at C12a catalyzed by VrtH and/or VrtI, and an O-methylation by the O-methyltransferase vrtF (PubMed:20534346, PubMed:24161266). VrtC is then proposed to catalyze the transfer of a geranyl group synthesized by vrtD to the aromatic C ring of the tetracyclic polyketide intermediate of viridicatumtoxin to yield previridicatumtoxin (PubMed:20534346). Finally, the cytochrome P450 monooxygenase vrtK catalyzes the spirocyclization of the geranyl moiety of previridicatumtoxin to afford viridicatumtoxin (PubMed:24161266).
  Evidence for the pathway: experimental (PMID:20534346)

Pathway: terpenoid biosynthesis (secondary metabolite biosynthesis) in Penicillium aethiopicum.
